In silico identification of potential miRNAs -mRNA inflammatory networks implicated in the pathogenesis of COVID-19
In silico identification of potential miRNAs -mRNA inflammatory networks implicated in the pathogenesis of COVID-19. Somayeh Hashemi Sheikhshabani, et al. 2023 Apr 11 ;36:201172-201172. PMC10085880, F7

The role of miRNAs of interest (miR-1275, miR-4429, miR-4489, miR-6721-5p, miR-5010-5p, miR-7110-5p, miR-6804-5p and miR-6881–3p) in regulating key genes in JAK/STAT signaling pathway involved in COVID-19 pathogenesis.

Candidate Homo sapiens genes, from OCR of the figure and alias matching: MIR448, SYK, TLR3, STAT2, TAB2, TRAF3, NLRP3, NEB, IL10, IRF3, IRF9, AN, ADAR
